# CHD1 (chromodomain helicase DNA binding protein 1)

Organism: Homo sapiens
Source: CollecTRI2
Regulator class: candidate transcription cofactor
Content: signed links from curated resources and from text mining of abstracts (ExTRI2); counts in brackets are statements of an increase or a decrease

Activated targets (10):
- CDX2 (caudal type homeobox 2): ExTRI2; PMID 26092847
- CRYGC (crystallin gamma C): ExTRI2; PMID 29774067
- CST1 (cystatin SN): ExTRI2; PMID 29774067
- ERG (ETS transcription factor ERG): ExTRI2; PMID 23492366
- HOXA9 (homeobox A9): ExTRI2; PMID 16415155
- LGALS1 (galectin 1): ExTRI2; PMID 17620414
- NANOG (Nanog homeobox): ExTRI2; PMID 26092847, 22455726
- PMEPA1 (prostate transmembrane protein, androgen induced 1): ExTRI2; PMID 33414516
- POU5F1 (POU class 5 homeobox 1): ExTRI2; PMID 26092847, 22455726
- TNF (tumor necrosis factor): ExTRI2; PMID 37524814, 28166537

Repressed targets (5):
- HIF1A (hypoxia inducible factor 1 subunit alpha): ExTRI2 (0 up, 3 down); PMID 36629160
- JUP (junction plakoglobin): ExTRI2; PMID 33533127
- CDH1 (cadherin 1): ExTRI2; PMID 25770290
- EGLN1 (egl-9 family hypoxia inducible factor 1): ExTRI2 (1 up, 1 down); PMID 36629160
- UBTFL1 (upstream binding transcription factor like 1): ExTRI2 (2 up, 1 down); PMID 26092847

Targets with no sign in the literature, given a positive sign by the database's default rules (12):
- EGR1 (early growth response 1): ExTRI2; PMID 30728766
- CCL2 (C-C motif chemokine ligand 2): ExTRI2; PMID 37524814
- KPNA2 (karyopherin subunit alpha 2): ExTRI2; PMID 35771632
- IL6 (interleukin 6): ExTRI2; PMID 32385075
- MYOD1 (myogenic differentiation 1): ExTRI2; PMID 21173268
- NKX3-1 (NK3 homeobox 1): ExTRI2; PMID 23492366
- BDNF (brain derived neurotrophic factor): ExTRI2; PMID 30728766
- FOS (Fos proto-oncogene, AP-1 transcription factor subunit): ExTRI2; PMID 30728766
- ERCC3 (ERCC excision repair 3, TFIIH core complex helicase subunit): ExTRI2; PMID 29018037
- AURKA (aurora kinase A): ExTRI2; PMID 35771632
- PPARG (peroxisome proliferator activated receptor gamma): ExTRI2; PMID 23492366
- FOXO1 (forkhead box O1): ExTRI2; PMID 23492366
